Drug: Granisetron hydrochloride (JAN/USP)
KEGG drug D00677
Also called: Kytril (TN)

Properties:
- Formula: C18H24N4O. HCl
- Exact mass: 348.1717
- Mol weight: 348.87

Efficacy:
- Anti-emetic, Serotonin 5-HT3 receptor antagonist

Targets:
- HTR3B

Pathways of the targets:
- Serotonergic synapse (hsa04726)

Metabolism:
- Enzyme: CYP3A4, CYP1A1

Class:
- Gastrointestinal agent
- DG01489  5-HT3-receptor antagonist
- DG01762  Antiemetic
- Metabolizing enzyme substrate
- DG01891  CYP1A1 substrate
- DG01633  CYP3A/CYP3A4 substrate
- DG02913  CYP3A4 substrate

Classification:
- Anatomical Therapeutic Chemical (ATC) classification > A ALIMENTARY TRACT AND METABOLISM > A04 ANTIEMETICS AND ANTINAUSEANTS > A04A ANTIEMETICS AND ANTINAUSEANTS > A04AA Serotonin (5HT3) antagonists > A04AA02 Granisetron
- USP drug classification > Antiemetics > Emetogenic Therapy Adjuncts > Granisetron
- Therapeutic category of drugs in Japan > 2  Agents affecting individual organs > 23  Digestive organ agents > 239  Miscellaneous > 2391  Antiemetics
- Drug groups > Gastrointestinal agent > DG01489  5-HT3-receptor antagonist > DG00061  Granisetron
- Drug groups > Gastrointestinal agent > DG01762  Antiemetic > DG00061  Granisetron
- Drug groups > Metabolizing enzyme substrate > DG01891  CYP1A1 substrate > DG00061  Granisetron
- Drug groups > Metabolizing enzyme substrate > DG01633  CYP3A/CYP3A4 substrate > DG02913  CYP3A4 substrate > DG00061  Granisetron
- Target-based classification of drugs > Ion channels > Ligand-gated ion channels > Serotonin > HTR3B
- Drug metabolizing enzymes and transporters [br08309.html] > Drug metabolizing enzymes

Comment:
- Therapeutic category: 2391
- ATC code: A04AA02
- Chemical structure group: DG00061
- Product (DG00061): D04370<US> D00677<JP/US>

Cross-references:
- CAS: 107007-99-8
- PubChem: 7847743
- ChEBI: 5538
- LigandBox: D00677
- J-GLOBAL: J345.183F
